Data on one enzyme class from the literature (BRENDA) (part 2 of 2)

Specific activity (continued):
- approx. 50 units, control animals (saline-treated and without high-frequency stimulation), 1 week after status epilepticus, pH 7.4 in 40 mM triethanolamineamine-HCl, measuring the rate of production of pyridoxal from pyridoxal-5'-phosphate, absorbance reduction at 390 nm (3 min); Rattus norvegicus [Kim 2008]
- approx. 62 units, Tat-PNPP/CIN, pH 7.4 in 40 mM triethanolamineamine-HCl, measuring the rate of production of pyridoxal from pyridoxal-5'-phosphate, absorbance reduction at 390 nm (3 min); Rattus norvegicus [Kim 2008]
- approx. 65 units, control animals (saline-treated and without high-frequency stimulation), 6 weeks after statur epilepticus, pH 7.4 in 40 mM triethanolamineamine-HCl, measuring the rate of production of pyridoxal from pyridoxal-5'-phosphate, absorbance reduction at 390 nm (3 min); Rattus norvegicus [Kim 2008]
- crude extract contains 0.13 units/mg, purified PEP-1-PLPP fusion protein contains 1.5 units/mg, after purification of recombinant enzyme, pH 7.4 in 40 mM triethanolamineamine-HCl, measuring absorbance reduction at 390 nm (3 min); Homo sapiens [Lee 2008]
- total activity of PLP-P significantly increases 2 days after ischemia, whereas the specific activity is not altered; Meriones unguiculatus [Hwang 2007]
- 0.575 µmol/min/mg (pH 7.4, 37°C); Homo sapiens [Fonda 1992]
- 1.4 µmol/min/mg (pH 7.4, 37°C); Homo sapiens [Gao 1994b]
- 1.4 µmol/min/mg (pH 7.4, 37°C, hydrolysis of pyridoxal 5-phosphate, recombinant enzyme); Homo sapiens [Jang 2003]
- 105 µmol/min/mg (1 mM MnCl2, 50 mM Tris-HCl pH 7.0); Sinorhizobium meliloti [Tazoe 2005]
- 20 µmol/min/mg (5 mM CoCl2, 1 mM dithiothreitol, 50 mM Tris/maleate pH 5.0, 37°C); Paenibacillus thiaminolyticus [Tirrell 2006]
- 42 µmol/min/mg (1 mM MnCl2, 50 mM Tris-HCl pH 7.0); Sinorhizobium meliloti [Tazoe 2005]
- 5.3 µmol/min/mg (pH 7.4, 37°C); Homo sapiens [Fonda 1995]
- 7 µmol/min/mg (5 mM CoCl2, 1 mM dithiothreitol, 50 mM Tris/maleate pH 5.0, 37°C); Paenibacillus thiaminolyticus [Tirrell 2006]
- 7 µmol/min/mg (purified enzyme); Paenibacillus thiaminolyticus [Tirrell 2006]

Function:
- physiological function (PDXP transgenic mice have immature spines with small heads, while PDXP knockout mice have gigantic spines. PDXP transgenic mice exhibit enhanced synaptic plasticity, while knockout mice show abnormal synaptic plasticity. PDXP also enhances N-methyl-D-aspartate receptor (GluN) functionality by regulating the coupling of GluN2A with interacting proteins, particularly postsynaptic density-95); Homo sapiens [Kim 2016]
- physiological function (pyridoxal-5'-phosphate phosphatase/chronophin, i.e. PLPP/CIN, regulates phosphorylation of ADF/cofilin levels. PLPP/CIN level show a direct proportionality to nuclear translocation of ADF/cofilin. Nuclear accumulation of ADF/cofilin itself may not induce apoptogenic events, but may play a synergic role in apoptosis-like astroglial loss following status epilepticus, detailed analysis, overview); Rattus norvegicus [Kim 2010]

Expression:
- up-regulated (lactoferrin activates expression of PDXP, which significantly up-regulates the synthesis of vitamin B6 and the phosphoinositide 3-kinase/serine/threonine-protein kinase/extracellular regulated protein kinases 1/2 pathway); Homo sapiens [Li 2019]

Localisation:
- localization of PLPP/CIN in the rat hippocampus: PLPP/CIN is mainly localized in postsynaptic compartments, but not in presynaptic compartments (immunohistochemistry); Rattus norvegicus [Kim 2008]
- subcellular localization in polymorphonuclear leukocytes; Homo sapiens [Smith 1981]
- cytoplasm; Sinorhizobium meliloti [Tazoe 2005]
- soluble; Homo sapiens [Fonda 1992]

Source tissue:
- mRNA is differentially expressed in a tissue-specific manner, tissue distribution; Homo sapiens [Jang 2003]
- astrocyte; Rattus norvegicus [Kim 2010]
- astrocyte (4-5 days after ischemia PLP-P expressed in glial components); Meriones unguiculatus [Hwang 2007]
- astroglia; Rattus norvegicus [Kim 2010]
- brain; Mus musculus, Homo sapiens, Gallus gallus, Rattus norvegicus, Sus scrofa, Bos taurus, Canis lupus familiaris, Felis catus, Brachylagus idahoensis, Meriones unguiculatus [Jang 2003, Saraswathi 1963, Kim 2005, Hwang 2007, Afjehi-Sadat 2007, Kim 2010]
- brain (activity measurement over a 6-week period in rats fed pyridoxine-sufficient and pyridoxine-deficient diets); Rattus norvegicus [Meisler 1980]
- brain (highly abundant in, most highly represented in all the regions of central nerve system except the spinal cord); Homo sapiens [Jang 2003]
- cell culture; Paenibacillus thiaminolyticus, Sinorhizobium meliloti, Homo sapiens [Tirrell 2006, Tazoe 2005, Kim 2005]
- central nervous system (high expression); Homo sapiens [Boe 2004]
- dentate gyrus; Rattus norvegicus [Kim 2009]
- erythrocyte; Homo sapiens [Fonda 1995, Fonda 1992, Gao 1994b]
- erythrocyte (outdated packed erythrocytes); Homo sapiens [Gao 1994a, Gao 1994c]
- heart; Rattus norvegicus [Kim 2005]
- Hep-G2 cell; Homo sapiens [Kim 2005]
- hippocampus; Mus musculus [Afjehi-Sadat 2007]
- hippocampus (after 3 h after ischemia/reperfusion, PLP-P decreases significantly in the CA1 region. 12 h after ischemia PLP-P in the CA1 region slightly increases, thereafter time-dependent increase. PLP-P protein level highest 2 days after ischemia, whereas 4 days after ischemia PLP-P decreases/disappears); Meriones unguiculatus [Hwang 2007]
- HUVEC cell; Homo sapiens [Li 2019]
- J774A.1 cell; Mus musculus [Kim 2005]
- kidney (high expression); Homo sapiens [Boe 2004]
- leukocyte (polymorphonuclear); Homo sapiens [Smith 1981]
- liver; Homo sapiens, Rattus norvegicus [Kim 2005]
- liver (activity measurement over a 6-week period in rats fed pyridoxine-sufficient and pyridoxine-deficient diets); Rattus norvegicus [Meisler 1980]
- liver (high expression); Homo sapiens [Boe 2004]
- liver (major expression site additional to brain and testis); Homo sapiens [Jang 2003]
- lung; Homo sapiens, Rattus norvegicus [Kim 2005]
- muscle; Homo sapiens, Rattus norvegicus [Kim 2005]
- neuron; Meriones unguiculatus [Hwang 2007]
- PC-12 cell; Rattus norvegicus [Kim 2005]
- SiHa cell; Homo sapiens [Kim 2005]
- stomach; Homo sapiens, Rattus norvegicus [Kim 2005]
- testis (high expression); Homo sapiens [Boe 2004]
- testis (major expression site additional to brain and liver); Homo sapiens [Jang 2003]

Variants:
- D12N (complete loss of PLPase activity); Paenibacillus thiaminolyticus [Tirrell 2006]
- D12N (complete loss of activity, the corresponding Asp residue is part of the active site in other HAD superfamily members); Paenibacillus thiaminolyticus [Tirrell 2006]
- E324Q (no difference in the expression, solubility or PLPase activity between the mutant or the wild-type enzyme); Paenibacillus thiaminolyticus [Tirrell 2006]

Subunits:
- x * 31512, sequence calculation; Mus musculus [Jang 2003]
- dimer; Homo sapiens [Gao 1994b]
- dimer (2 * 31698, sequence calculation, 2 * 32000, recombinant enzyme, SDS-PAGE); Homo sapiens [Jang 2003]
- dimer (2 * 32000); Homo sapiens [Gao 1994a, Fonda 1995, Gao 1994c]
- dimer (2 * 33000, SDS-PAGE); Homo sapiens [Fonda 1992]
- dimer (2 * 45000, SDS-PAGE); Paenibacillus thiaminolyticus [Tirrell 2006]
- dimer (2 * 45000, gel filtration compared to deduced molecular weight from sequence); Paenibacillus thiaminolyticus [Tirrell 2006]
- monomer (1 * 29000, SDS-PAGE); Sinorhizobium meliloti [Tazoe 2005]

Molecular weight:
- 25000 Da (SDS-PAGE, Western blot (rabbit anti-histidine polyclonal antibody)); Homo sapiens [Lee 2008]
- 26470 Da (sequence analysis); Sinorhizobium meliloti [Nagahashi 2008]
- 29000 Da (gel filtration); Sinorhizobium meliloti [Tazoe 2005]
- 31512 Da (x * 31512, sequence calculation); Mus musculus [Jang 2003]
- 31698 Da (2 * 31698, sequence calculation, 2 * 32000, recombinant enzyme, SDS-PAGE); Homo sapiens [Jang 2003]
- 32000 Da (2 * 31698, sequence calculation, 2 * 32000, recombinant enzyme, SDS-PAGE); Homo sapiens [Jang 2003]
- 32000 Da (2 * 32000); Homo sapiens [Gao 1994a, Fonda 1995, Gao 1994c]
- 32000 Da (SDS-PAGE); Homo sapiens [Boe 2004]
- 33000 Da (2 * 33000, SDS-PAGE); Homo sapiens [Fonda 1992]
- 33000 Da (SDS-PAGE); Gallus gallus, Mus musculus, Homo sapiens, Rattus norvegicus, Sus scrofa, Bos taurus, Canis lupus familiaris, Felis catus, Brachylagus idahoensis [Kim 2005]
- 45000 Da (2 * 45000, SDS-PAGE); Paenibacillus thiaminolyticus [Tirrell 2006]
- 45000 Da (2 * 45000, gel filtration compared to deduced molecular weight from sequence); Paenibacillus thiaminolyticus [Tirrell 2006]
- 60000 Da (gel filtration, recombinant enzyme); Homo sapiens [Jang 2003]
- 64000 Da; Homo sapiens [Gao 1994a, Gao 1994b, Gao 1994c]
- 64000 Da (gel filtration); Homo sapiens [Fonda 1992]
- 90000 Da (gel filtration); Paenibacillus thiaminolyticus [Tirrell 2006]

pH optimum:
- alkaline and acid pyridoxal phosphate phosphatase, not identical with alkaline and acid phosphatase; Homo sapiens [Smith 1981]
- 5; Paenibacillus thiaminolyticus [Tirrell 2006]
- 6-6.5; Homo sapiens [Fonda 1992]
- 6-8; Homo sapiens [Gao 1994a, Gao 1994b, Gao 1994c]
- 7.4; Meriones unguiculatus [Hwang 2007]
- 7.4 (assay at); Homo sapiens [Fonda 1995, Jang 2003]
- 7.5; Sinorhizobium meliloti [Tazoe 2005]
- 9; Homo sapiens [Saraswathi 1963]

pH range:
- 5.5-9.5; Sinorhizobium meliloti [Tazoe 2005]

Temperature optimum:
- 22 °C (assay at, inhibition studies); Homo sapiens [Gao 1994b]
- 37 °C (assay at); Homo sapiens [Fonda 1995, Fonda 1992, Jang 2003]
- 37 °C (assay at, kinetic analysis); Homo sapiens [Gao 1994b]

pI:
- 4.9; Paenibacillus thiaminolyticus [Tirrell 2006]
- 6 (sequence calculation); Mus musculus, Homo sapiens [Jang 2003]

pH stability:
- 5-9 (60 min, no loss of activity); Homo sapiens [Gao 1994b]

Stability:
- purified enzyme is unstable at low protein concentration, 0.002% Triton X-100 stabilizes, enzyme is unstable to freezing in the absence of glycerol; Homo sapiens [Fonda 1992]
- recombinant PEP-1-PLPP fusion protein transduced into PC12 cells is stable for 36 h; Homo sapiens [Lee 2008]

Storage:
- 4°C, storage at concentrations of 0.3 mg/ml or greater, 30 mM phosphate, at least 6 months, stable; Homo sapiens [Gao 1994b]

Organic solvents:
- Ethanol (10%, no effect on enzyme activity); Homo sapiens [Fonda 1995]

Crystal structure:
- structure in presence of inhibitor [2-[5-hydroxy-4-(hydroxymethyl)-6-methylpyridin-3-yl]ethyl]phosphonic acid. The overall structure of murine PDXP remains unaltered by ligand binding; Mus musculus [Knobloch 2015]

Cloning:
- cDNA, from brain, expression in Escherichia coli M15/pRER4, sequencing, ORF is located on chromosome 22q12.3, genomic organization; Homo sapiens [Jang 2003]
- cloned into plasmid pET15b, expression in Escherichi coli BL21 (DE3) as His-tag fusion protein; Homo sapiens [Kim 2005]
- expression in Escherichia coli HMS174(DE3); Paenibacillus thiaminolyticus [Tirrell 2006]
- full-length cDNA, from brain, sequencing, ORF is located on chromosome 15.E1, genomic organization; Mus musculus [Jang 2003]
- getting Tat-PLPP/CIN: amplification of PLPP/CIN via PCR and inserted into pGEM-T vector, subcloned into pET15b, transformation of BL21 Escherichia coli. getting PLPP: cDNA of PLPP amplified via PCR and cloned into pET15b, transformation of Escherichia coli JM109 (DE3). experiments with Sprague-Dawley (SD) rats (7 weeks old). The effect of PNP treatment on PLPP/CIN immunoreactivity in the rat hippocampus: vitamin B6 may not be directly involved in ADF/cofilin-mediated F-actin depolymerization in normal condition. Up-regulation of PLPP/CIN expression following status epilepticus may play an important role in the formation of epileptic hippocampus. Hippocampal excitability following transduction of Tat-PLPP/CIN: F-actin depolymerization induced by over-expression of PLPP/CIN may increase excitability ratio in the hippocampus via postsynaptic changes, not via impaired GABAergic inhibition (immunohistochemistry, optical density, enzyme activity, electrophysiological analysis); Rattus norvegicus [Kim 2008]
- getting Tat-PLPP/CIN: amplification of PLPP/CIN via PCR and inserted into pGEM-T vector, subcloned into pET15b, transformation of BL21 Escherichia coli. getting PLPP: cDNA of PLPP amplified via PCR and cloned into pET15b, transformation of Escherichia coli JM109 (DE3). investigation whether expression of PLPP/CIN is altered following long-term potentiation (LTP) induction and whether Tat-PLPP/CIN transduction affects LTP induction in the rat Sprague-Dawley. PLPP/CIN immunoreactivity is decreased in dentate granule cells after induction of LTP (induction: stimulating electrode for high frequency stimulation and recording electrode). Tat-PLPP/CIN transduction (20 and 200 microg/kg) decreased the efficiency of high frequency stimulus-induced potentiation of populations spike amplitude as compared to saline or Tat-protein-treated animals. PLPP/CIN protein level shows inverse correlation with phosphorylated ADF/cofilin levels and F-actin content (immunohistochemistry). conclusion: PLPP/CIN-mediated actin dynamics may play important role in changes of morphological properties (dendritic spine reorganization) of the hippocampus in LTP.; Rattus norvegicus [Kim 2009]
- His-tag fusion, expression in Escherichia coli; Homo sapiens [Boe 2004]
- into pCRII-TOPO vector, 0.86 kb SmaI fragment from TOPOpdxP ligated into the SmaI site of pKK223-3, overexpression in Escherichia coli JM109. Overexpression in Sinorhizobium meliloti IFO 14782 recombinant with pVKPtacpdxP; Sinorhizobium meliloti [Nagahashi 2008]
- into pET15b vector and expressed in Escherichia coli BL21(DE3); Homo sapiens [Afjehi-Sadat 2007]
- PLPP gene fused with a PEP-1 peptide (PEP-1-PLPP) and 6His-tag and cloned into pET-15b. Expression in Escherichia coli BL21 (DE3) transduced into PC12 cells at various times and concentrations to evaluate the transduction ability (analyzed by Western blotting, fluorescence labeled). PLP concentration in cells PC12 cells changed by transduced PEP-1-PLPP fusion protein (spectroscopic measurement); Homo sapiens [Lee 2008]
- yzgd gene subcloned from plasmid pAN13, ligated into plasmid pET11b, transformed into Escherichia coli DH5alpha for storage and Escherichia coli HMS174(DE3) for expression; Paenibacillus thiaminolyticus [Tirrell 2006]

Purification:
- 168000fold; Homo sapiens [Gao 1994b]
- 5 chromatography steps to homogeneity; Sinorhizobium meliloti [Tazoe 2005]
- 51000fold; Homo sapiens [Fonda 1992]
- 70fold; Homo sapiens [Saraswathi 1963]
- 9.6fold, recombinant enzyme; Homo sapiens [Jang 2003]
- by gel filtration; Paenibacillus thiaminolyticus, Sinorhizobium meliloti [Tirrell 2006, Nagahashi 2008]
- by Ni2+ column; Homo sapiens [Afjehi-Sadat 2007]
- lysed by French Press Cell and by sonication in binding buffer (5 mM imidazole, 500 mM NaCl, and 20 mMTris-HCl, pH 7.9)., Ni2+-IDA column, desalting with PD10 column; Rattus norvegicus [Kim 2008]
- Ni-affinity chromatography; Homo sapiens [Boe 2004, Kim 2005]
- one chromatography step to homogeneity; Paenibacillus thiaminolyticus [Tirrell 2006]
- sonication of cells in binding buffer (5 mM imidazole, 0.5 M NaCl, 20 mM Tris-HCl, pH 7.9), centrifugation, Ni2+-nitrilotriacetic acid Sepharose affinity column, salt removed with PD10 column; Homo sapiens [Lee 2008]

Application:
- hypothetical protein Q8CHP8 shows 44-47% sequence identity to pyridoxal phosphate phosphatase; Mus musculus [Afjehi-Sadat 2007]
- drug development (important in vitamin B6 metabolism); Paenibacillus thiaminolyticus [Tirrell 2006]
- drug development (possibility of development of the pyridoxine production process by a metabolic engineering approach. In the future, overexpression of the pdxP gene in combination with another pyridoxine gene will be necessary to develop even more efficient processes for production of vitamin B6); Sinorhizobium meliloti [Nagahashi 2008]
- drug development (transduction of the PEP-1-PLPP fusion protein into cells would be useful as therapeutic agent for various disorders related to this enzyme and vitamin B6); Homo sapiens [Lee 2008]

Enzyme: EC 3.1.3.74: pyridoxal phosphatase.
Names used:
- PDXP; Homo sapiens [Boe 2004, Li 2019]
- PLP phosphatase; Escherichia coli, Gallus gallus, Mus musculus, Homo sapiens, Rattus norvegicus, Sus scrofa, Bos taurus, Canis lupus familiaris, Felis catus, Brachylagus idahoensis, Meriones unguiculatus [Turner 1961, Kim 2005, Hwang 2007]
- PLP-P; Meriones unguiculatus [Hwang 2007]
- PLPase; Paenibacillus thiaminolyticus [Tirrell 2006]
- PLPP; Homo sapiens, Mus musculus [Afjehi-Sadat 2007]
- PLPP/CIN; Rattus norvegicus, Homo sapiens [Kim 2008, Kim 2010, Kim 2016]
- PLPP/CIN (pyridoxal-5'-phosphate (PLP)-phosphatase/chronophin); Rattus norvegicus [Kim 2009]
- PNP phosphatase; Escherichia coli, Sinorhizobium meliloti [Turner 1961, Tazoe 2005, Nagahashi 2008]
- pyridoxal phosphatase; Paenibacillus thiaminolyticus, Homo sapiens [Tirrell 2006, Boe 2004]
- pyridoxal phosphate phosphatase; Meriones unguiculatus, Homo sapiens, Mus musculus [Hwang 2007, Afjehi-Sadat 2007]
- pyridoxal-5'-phosphate phosphatase; Paenibacillus thiaminolyticus, Sinorhizobium meliloti, Gallus gallus, Mus musculus, Homo sapiens, Rattus norvegicus, Sus scrofa, Bos taurus, Canis lupus familiaris, Felis catus, Brachylagus idahoensis [Tirrell 2006, Tazoe 2005, Kim 2005, Kim 2010]
- pyridoxal-5'-phosphate phosphatase (PLPP); Homo sapiens [Lee 2008]
- pyridoxal-5'-phosphate phosphatase/chronophin; Rattus norvegicus [Kim 2010]
- pyridoxal-5´-phosphate (PLP)-phosphatase/chronophin; Rattus norvegicus [Kim 2008]
- pyridoxal-specific phosphatase; Homo sapiens [Gao 1994c]
- pyridoxine 5'-phosphate phosphatase; Sinorhizobium meliloti [Nagahashi 2008]
- pyridoxine phosphate phosphatase; Rattus norvegicus [Meisler 1980]
- vitamin B6 (pyridoxine) phosphatase; Escherichia coli [Turner 1961]
- vitamin B6-phosphate phosphatase; Escherichia coli [Turner 1961]
- YZGD; Paenibacillus thiaminolyticus [Tirrell 2006]

References:
[Gao 1994a] Gao, G.J.; Fonda, M.L. Evidence for a phosphoenzyme intermediate formed during catalysis by pyridoxal phosphatase from human erythrocytes (1994), Arch. Biochem. Biophys., 313, 166-172.
[Fonda 1995] Fonda, M.L.; Zhang, Y.N. Kinetic mechanism and divalent metal activation of human erythrocyte pyridoxal phosphatase (1995), Arch. Biochem. Biophys., 320, 345-352.
[Turner 1961] Turner, J.M.; Happold, F.C. Pyridoxamine oxidase and pyridoxal phosphate phosphatase activities in Escherichia coli (1961), Biochem. J., 78, 364-372.
[Smith 1981] Smith, G.P.; Peters, T.J. Subcellular localization and properties of pyridoxal phosphate phosphatases of human polymorphonuclear leukocytes and their relationship to acid and alkaline phosphatase (1981), Biochim. Biophys. Acta, 661, 287-294.
[Fonda 1992] Fonda, M.L. Purification and characterization of vitamin B6-phosphate phosphatase from human erythrocytes (1992), J. Biol. Chem., 267, 15978-15983.
[Gao 1994b] Gao, G.J.; Fonda, M.L. Kinetic analysis and chemical modification of vitamin B6 phosphatase from human erythrocytes (1994), J. Biol. Chem., 269, 7163-7168.
[Gao 1994c] Gao, G.J.; Fonda, M.L. Identification of an essential cysteine residue in pyridoxal phosphatase from human erythrocytes (1994), J. Biol. Chem., 269, 8234-8239.
[Jang 2003] Jang, Y.M.; Kim, D.W.; Kang, T.C.; Won, M.H.; Baek, N.I.; Moon, B.J.; Choi, S.Y.; Kwon, O.S. Human pyridoxal phosphatase. Molecular cloning, functional expression, and tissue distribution (2003), J. Biol. Chem., 278, 50040-50046.
[Saraswathi 1963] Saraswathi, S.; Bachhawat, B.K. Phosphatases from human brain. I. Purification and properties of pyridoxal phosphate phosphatase (1963), J. Neurochem., 10, 127-133.
[Meisler 1980] Meisler, N.T.; Thanassi, J.W. Pyridoxine kinase, pyridoxine phosphate phosphatase and pyridoxine phosphate oxidase activities in control and B-6-deficient rat liver and brain (1980), J. Nutr., 110, 1965-1975.
[Tirrell 2006] Tirrell, I.M.; Wall, J.L.; Daley, C.J.; Denial, S.J.; Tennis, F.G.; Galens, K.G.; O'Handley, S.F. YZGD from Paenibacillus thiaminolyticus, a pyridoxal phosphatase of the HAD (haloacid dehalogenase) superfamily and a versatile member of the Nudix (nucleoside diphosphate x) hydrolase superfamily (2006), Biochem. J., 394, 665-674.
[Tazoe 2005] Tazoe, M.; Ichikawa, K.; Hoshino, T. Purification and characterization of pyridoxine 5'-phosphate phosphatase from Sinorhizobium meliloti (2005), Biosci. Biotechnol. Biochem., 69, 2277-2284.
[Boe 2004] Boe, A.S.; Bredholt, G.; Knappskog, P.M.; Storstein, A.; Vedeler, C.A.; Husebye, E.S. Pyridoxal phosphatase is a novel cancer autoantigen in the central nervous system (2004), Br. J. Cancer, 91, 1508-1514.
[Kim 2005] Kim, D.W.; Eum, W.S.; Choi, H.S.; Kim, S.Y.; An, J.J.; Lee, S.H.; Sohn, E.J.; Hwang, S.I.; Kwon, O.S.; Kang, T.C.; Won, M.H.; Cho, S.W.; Lee, K.S.; Park, J.; Choi, S.Y. Human brain pyridoxal-5'-phosphate phosphatase: production and characterization of monoclonal antibodies (2005), J. Biochem. Mol. Biol., 38, 703-708.
[Nagahashi 2008] Nagahashi, Y.; Tazoe, M.; Hoshino, T. Cloning of the pyridoxine 5-phosphate phosphatase gene (pdxP) and vitamin B(6) production in pdxP recombinant Sinorhizobium meliloti (2008), Biosci. Biotechnol. Biochem., 72, 421-427.
[Hwang 2007] Hwang, I.K.; Yoo, K.Y.; Kim, d.o.H.; Lee, B.H.; Kwon, Y.G.; Won, M.H. Time course of changes in pyridoxal 5-phosphate (vitamin B6 active form) and its neuroprotection in experimental ischemic damage (2007), Exp. Neurol., 206, 114-125.
[Afjehi-Sadat 2007] Afjehi-Sadat, L.; Yang, J.W.; Pollak, A.; Kim, D.W.; Choi, S.Y.; Lubec, G. Structural and functional analysis of hypothetical proteins in mouse hippocampus from two-dimensional gel electrophoresis (2007), J. Proteome Res., 6, 711-723.
[Lee 2008] Lee, Y.P.; Kim, D.W.; Lee, M.J.; Jeong, M.S.; Kim, S.Y.; Lee, S.H.; Jang, S.H.; Park, J.; Kang, T.C.; Won, M.H.; Cho, S.W.; Kwon, O.S.; Eum, W.S.; Choi, S.Y. Human brain pyridoxal-5-phosphate phosphatase (PLPP):protein transduction of PEP-1-PLPP into PC12 cells (2008), BMB Rep., 41, 408-413.
[Kim 2008] Kim, J.E.; Kim, D.W.; Kwak, S.E.; Kwon, O.S.; Choi, S.Y.; Kang, T.C. Potential role of pyridoxal-5-phosphate phosphatase/chronopin in epilepsy (2008), Exp. Neurol., 211, 128-140.
[Kim 2009] Kim, J.E.; Kim, D.W.; Kwak, S.E.; Ryu, H.J.; Yeo, S.I.; Kwon, O.S.; Choi, S.Y.; Kang, T.C. Pyridoxal-5-phosphate phosphatase/chronophin inhibits long-term potentiation induction in the rat dentate gyrus (2009), Hippocampus, 19, 1078-1089.
[Kim 2010] Kim, J.E.; Ryu, H.J.; Kim, M.J.; Kim, D.W.; Kwon, O.S.; Choi, S.Y.; Kang, T.C. Pyridoxal-5'-phosphate phosphatase/chronophin induces astroglial apoptosis via actin-depolymerizing factor/cofilin system in the rat brain following status epilepticus (2010), Glia, 58, 1937-1948.
[Knobloch 2015] Knobloch, G.; Jabari, N.; Stadlbauer, S.; Schindelin, H.; Koehn, M.; Gohla, A. Synthesis of hydrolysis-resistant pyridoxal 5-phosphate analogs and their biochemical and X-ray crystallographic characterization with the pyridoxal phosphatase chronophin (2015), Bioorg. Med. Chem., 23, 2819-2827 .
[Li 2019] Li, H.; Wang, Y.; Yang, H.; Liu, L.; Wang, J.; Zheng, N. Lactoferrin induces the synthesis of vitamin B6 and protects HUVEC functions by activating PDXP and the PI3K/AKT/ERK1/2 pathway (2019), Int. J. Mol. Sci., 20, 587 .
[Kim 2016] Kim, J.E.; Kim, Y.J.; Lee, D.S.; Kim, J.Y.; Ko, A.R.; Hyun, H.W.; Kim, M.J.; Kang, T.C. PLPP/CIN regulates bidirectional synaptic plasticity via GluN2A interaction with postsynaptic proteins (2016), Sci. Rep., 6, 26576 .